RHEA:17245: 3-hydroxyanthranilate oxidase

Enzyme classification: EC 1.10.3.5, 3-hydroxyanthranilate oxidase
Equation: 3-hydroxyanthranilate + O2 = 6-imino-5-oxocyclohexa-1,3-dienecarboxylate + H2O2
Left side:
- 3-hydroxyanthranilate: CHEBI:36559; formula C7H6NO3, charge -1; SMILES Nc1c(O)cccc1C(=O)[O-]
- O2 [dioxygen]: CHEBI:15379; formula O2, charge 0; SMILES O=O
Right side:
- 6-imino-5-oxocyclohexa-1,3-dienecarboxylate [6-imino-5-oxocyclohexa-1,3-diene-1-carboxylate]: CHEBI:57583; formula C7H4NO3, charge -1; SMILES N=C1C(=O)C=CC=C1C(=O)[O-]
- H2O2 [hydrogen peroxide]: CHEBI:16240; formula H2O2, charge 0; SMILES OO
Reaction SMILES (left to right): NC1=C(O)C=CC=C1C(=O)[O-].O=O>>N=C1C(=O)C=CC=C1C(=O)[O-].[H]OO[H]
Status: approved, chemically balanced.
Gene Ontology function: GO:0047561 3-hydroxyanthranilate oxidase activity
Cross-references: MetaCyc 3-HYDROXYANTHRANILATE-OXIDASE-RXN; KEGG R02666

Literature: PMID:14347936
